Relations of Homo sapiens PTGR3 in Recon X, through Pathway Commons
These relations were computed from reaction records, so a cited paper may support only one of the underlying steps.

PTGR3 catalyses a step that follows the step catalysed by ADH1A [PMID 2296157, 4436331, 8460164, 9806434, 9823300, 11128434 and 4 more]; ADH1B [PMID 2296157, 4436331, 8460164, 9806434, 9823300, 11128434 and 4 more]; ADH1C [PMID 2296157, 4436331, 8460164, 9806434, 9823300, 11128434 and 4 more]; ADH4 [PMID 2296157, 4436331, 8460164, 9806434, 9823300, 11128434 and 4 more]; ADH5 [PMID 2296157, 4436331, 8460164, 9806434, 9823300, 11128434 and 4 more]; ADH6 [PMID 2296157, 4436331, 8460164, 9806434, 9823300, 11128434 and 4 more]; ADH7 [PMID 2296157, 4436331, 8460164, 9806434, 9823300, 11128434 and 4 more]; ADHFE1 [PMID 2296157, 9823300, 12071861, 15987839]; AKR1A1 [PMID 1537826, 2296157, 9823300, 12071861, 15987839]; AKR1B1 [PMID 1537826, 2296157, 9823300, 12071861, 15987839]; AKR7A2 [PMID 1537826, 2296157, 9823300, 12071861, 15987839]; AOC1 [PMID 9131641, 9806434, 11128434, 11136547, 11762128, 12592711 and 1 more]; AOC3 [PMID 2296157, 9131641, 9806434, 9823300, 10328770, 11128434 and 7 more]; APRT [PMID 6014, 20958, 2296157, 4383524, 4391087, 7107625 and 7 more]; CYP2C18 [PMID 8110777, 9806434, 11128434, 11762128, 12592711, 15579107]; CYP2E1 [PMID 1537826, 2296157, 8853285, 9823300, 12071861, 15987839 and 1 more]; EPX [PMID 9806434, 10464338, 11128434, 11762128, 12592711]; HPRT1 [PMID 6014, 20958, 2296157, 4383524, 4391087, 7107625 and 7 more].
PTGR3 catalyses a step that precedes the step catalysed by ADH1A [PMID 2296157, 4436331, 8460164, 9806434, 9823300, 11128434 and 4 more]; ADH1B [PMID 2296157, 4436331, 8460164, 9806434, 9823300, 11128434 and 4 more]; ADH1C [PMID 2296157, 4436331, 8460164, 9806434, 9823300, 11128434 and 4 more]; ADH4 [PMID 2296157, 4436331, 8460164, 9806434, 9823300, 11128434 and 4 more]; ADH5 [PMID 2296157, 4436331, 8460164, 9806434, 9823300, 11128434 and 4 more]; ADH6 [PMID 2296157, 4436331, 8460164, 9806434, 9823300, 11128434 and 4 more]; ADH7 [PMID 2296157, 4436331, 8460164, 9806434, 9823300, 11128434 and 4 more]; ADHFE1 [PMID 2296157, 9823300, 12071861, 15987839]; AKR1A1 [PMID 1537826, 2296157, 9823300, 12071861, 15987839]; AKR1B1 [PMID 1537826, 2296157, 9823300, 12071861, 15987839]; AKR7A2 [PMID 1537826, 2296157, 9823300, 12071861, 15987839]; ALDH1A1 [PMID 2296157, 6487654, 9823300, 11762128, 12071861, 12592711 and 2 more]; ALDH1A2 [PMID 2296157, 6487654, 9823300, 11762128, 12071861, 12592711 and 2 more]; ALDH1A3 [PMID 2296157, 6487654, 9823300, 11762128, 12071861, 12592711 and 2 more]; ALDH3A1 [PMID 2296157, 6487654, 9823300, 11762128, 12071861, 12592711 and 2 more]; ALDH3A2 [PMID 2296157, 6487654, 9823300, 11762128, 12071861, 12592711 and 2 more]; ALDH3B1 [PMID 2296157, 6487654, 9823300, 11762128, 12071861, 12592711 and 2 more]; ALDH3B2 [PMID 2296157, 6487654, 9823300, 11762128, 12071861, 12592711 and 2 more]; ALDH7A1 [PMID 2296157, 6487654, 9823300, 11762128, 12071861, 12592711 and 2 more]; ALDH9A1 [PMID 2296157, 6487654, 9823300, 11762128, 12071861, 12592711 and 2 more]; APRT [PMID 6014, 20958, 2296157, 4383524, 4391087, 7107625 and 5 more]; GLO1 [PMID 2296157, 7684374, 8449929, 15987839]; HPRT1 [PMID 6014, 20958, 2296157, 4383524, 4391087, 7107625 and 5 more].
PTGR3 controls consumption of (R)-propane-1,2-diol [PMID 2296157, 9823300, 12071861, 15987839]; (S)-lactaldehyde [PMID 2296157, 15987839]; (S)-propane-1,2-diol [PMID 2296157, 15987839]; ethanol [PMID 11762128, 12592711]; formaldehyde [PMID 9806434, 11128434, 11762128, 12592711]; methanol [PMID 9806434, 11128434, 11762128, 12592711]; methylglyoxal [PMID 2296157, 9823300, 12071861, 15987839].
PTGR3 controls production of (R)-lactaldehyde [PMID 2296157, 9823300, 12071861, 15987839]; (S)-lactaldehyde [PMID 2296157, 15987839]; acetaldehyde [PMID 11762128, 12592711]; formaldehyde [PMID 9806434, 11128434, 11762128, 12592711]; methanol [PMID 9806434, 11128434, 11762128, 12592711]; methylglyoxal [PMID 2296157, 15987839].